# Asthma, Aspirin-Induced
Organism: Homo sapiens
Source: DisGeNet, disease

Members (13):
- CCR3, CYSLTR1, CYSLTR2, HLA-DPB1, LTC4S, MS4A2, POSTN, PTGDR2, PTGER2, PTGIR, PTGS2, TBX21, TBXA2R